Curated chemical-gene interactions, Comparative Toxicogenomics Database
Organism: Homo sapiens

Effects on cell and tissue processes:
- the compound inhibits the reaction [Serotonin results in increased cell population proliferation], in Cells, Cultured (PMID 99848)

Compound: tipindole (MeSH C013716)
